Organism: Homo sapiens

Ligands in cell-cell communication lists:
- CMTM6 (CKLF-like MARVEL transmembrane domain-containing protein 6): listed by NicheNet v1; predicted
- LGALS3 (Galectin-3): listed by NicheNet v1; predicted

Receptor: SCARA3
Protein name: Scavenger receptor class A member 3